Pentose phosphate pathway in Cyanothece sp. (strain PCC 7425 / ATCC 29141)

Class: Carbohydrate degradation

Sub-pathway: D-ribose 5-phosphate from D-ribulose 5-phosphate (non-oxidative stage)
Step 1 of 1: Ribose-5-phosphate isomerase A, gene rpiA (Cyan7425_4885), UniProt B8HN58, EC 5.3.1.6
  aldehydo-D-ribose 5-phosphate = D-ribulose 5-phosphate [RHEA:14657]
  Evidence for the pathway: by sequence model
